Wfdc18
Organism: Mus musculus
Protein name: WAP four-disulfide core domain protein 18

Receptors in cell-cell communication lists:
Fgfr1 (Fibroblast growth factor receptor 1): listed by Cain 2020